acyltransferase
KEGG ortholog K28586
Symbol: EASC
EC: 2.3.1.-
